Integration of Progesterone Receptor Action with Rapid Signaling Events in Breast Cancer Models
Integration of Progesterone Receptor Action with Rapid Signaling Events in Breast Cancer Models. Carol A. Lange. J Steroid Biochem Mol Biol. ;108(3-5):203-212. PMC2330263, F2

Phosphorylation (P) of specific sites in PRs couple multiple receptor functions, including transcriptional synergy in the presence of steroid hormones and growth factors predicted to activate MAPK and/or CDK2, and nuclear import or export (shuttling) in response to MAPK activation. Rapid ligand-dependent PR downregulation by the ubiquitin-proteasome pathway (degradation) occurs upon nuclear export. 1. Ligand-binding mediates dissociation of heat-shock proteins and nuclear accumulation of PR dimers. 2. Nuclear PRs mediate gene regulation via the classical pathway; phosphorylated PRs may recruit regulatory molecules that are phospho-proteins, and function in one or more inter-connected processes (transcription, localization, and turnover), perhaps linked by a common cellular machinery. 3. PRs and growth factors activate MAPKs independently via a c-Src kinase-dependent pathway, and this may result in positive regulation of PR action via “feed-back” regulation (i.e. direct phosphorylation of liganded PRs or co-activators), occurring in both the absence and presence of steroid hormone ligands and on PRE-containing or other PR-regulated gene promoters. 4. Activation of MAPKs by PRs provides for regulation of gene targets whose promoters do not contain PREs and are otherwise independent of PR-transcriptional activities but utilize PR or SR-activated MAPKs, such as regulation of the cyclin D1 promoter by Ets factors. 5. MAPK regulation of PRs has been shown to mediate nuclear accumulation/shuttling and nuclear export that is coupled to regulation of PR transcriptional events.

Candidate Homo sapiens genes, from OCR of the figure and alias matching: SRC, GRB2, CCND1
